Functional roles, each with the reactions it catalyses.

Putrescine aminotransferase (EC 2.6.1.82)
  rxn00856: 2-Oxoglutarate + Putrescine <=> L-Glutamate + 4-Aminobutanal
4-aminobutyraldehyde dehydrogenase (EC 1.2.1.19)
  rxn01851: H2O + NAD + 4-Aminobutanal => NADH + 2 H+ + GABA
Gamma-aminobutyrate:alpha-ketoglutarate aminotransferase (EC 2.6.1.19)
  rxn01204: 2-Oxoglutarate + GABA <=> L-Glutamate + 4-Oxobutanoate
Gamma-glutamyl-aminobutyraldehyde dehydrogenase (EC 1.2.1.-)
  rxn05126: H2O + NAD + gamma-glutamyl-gamma-butyraldehyde => NADH + 2 H+ + gamma-Glutamyl-GABA
  rxn05127: H2O + NADP + gamma-glutamyl-gamma-butyraldehyde => NADPH + 2 H+ + gamma-Glutamyl-GABA

Name of this SEED subsystem: Putrescine utilization pathways
Class: Amino Acids and Derivatives > Arginine; urea cycle, polyamines